Organism: Yarrowia lipolytica (strain CLIB 122 / E 150) (Yeast) (Candida lipolytica)

Sub-pathway: acetoacetate and fumarate from L-phenylalanine
Step 3 of 6: 4-hydroxyphenylpyruvate dioxygenase, gene YALI0B21846g, UniProt Q6CDR5, EC 1.13.11.27
  3-(4-hydroxyphenyl)pyruvate + O2 = homogentisate + CO2 [RHEA:16189]
  Cofactors: Fe cation

Pathway: L-phenylalanine degradation (amino-acid degradation) in Yarrowia lipolytica (strain CLIB 122 / E 150) (Yeast) (Candida lipolytica).
